Relations of Homo sapiens MSN in PhosphoSitePlus, through Pathway Commons

MSN has its phosphorylation controlled by GRK2 [PMID 9516463, 10480873, 11146558, 14504278, 15634677, 15676024 and 25 more]; GRK5 [PMID 21406692, 24755472]; LRRK2 [PMID 9516463, 10480873, 11146558, 14504278, 15634677, 15676024 and 25 more]; MAP3K8 [PMID 9516463, 10480873, 11146558, 14504278, 15634677, 15676024 and 25 more]; MAP4K4 [PMID 9516463, 10480873, 11146558, 14504278, 15634677, 15676024 and 25 more]; PRKACA [PMID 9516463, 10480873, 11146558, 14504278, 15634677, 15676024 and 25 more]; PRKCQ [PMID 9516463, 10480873, 11146558, 14504278, 15634677, 15676024 and 25 more]; ROCK1 [PMID 9516463, 10480873, 11146558, 14504278, 15634677, 15676024 and 25 more]; SLK [PMID 9516463, 10480873, 11146558, 14504278, 15634677, 15676024 and 25 more]; STK10 [PMID 9516463, 10480873, 11146558, 14504278, 15634677, 15676024 and 25 more].
MSN has its state changed by ROCK1 [PMID 1643657, 8858161, 9265657, 9456324, 9516463, 10480873 and 30 more].